Relations of Homo sapiens GUCY2D in Recon X, through Pathway Commons
The pairs below are inferred automatically from reactions and complexes. Any citations are for those, not for the pair itself.

GUCY2D catalyses a step that follows the step catalysed by ALDH1A3 [PMID 1352257, 7601467, 7761400, 7777544, 7954658, 8838319 and 9 more]; ALDH3A1 [PMID 1352257, 7601467, 7761400, 7777544, 7954658, 8838319 and 9 more]; ALDH3B1 [PMID 1352257, 7601467, 7761400, 7777544, 7954658, 8838319 and 9 more]; ALDH3B2 [PMID 1352257, 7601467, 7761400, 7777544, 7954658, 8838319 and 9 more]; ITPA [PMID 1352257, 7601467, 7761400, 7777544, 7954658, 8838319 and 9 more]; NME1 [PMID 1352257, 7601467, 7761400, 7777544, 7954658, 8838319 and 9 more]; NME2 [PMID 1352257, 7601467, 7761400, 7777544, 7954658, 8838319 and 9 more]; NME3 [PMID 1352257, 7601467, 7761400, 7777544, 7954658, 8838319 and 8 more]; NME6 [PMID 1352257, 7601467, 7761400, 7777544, 7954658, 8838319 and 8 more].
GUCY2D catalyses a step that precedes the step catalysed by ABCC4 [PMID 1352257, 7601467, 7761400, 7777544, 7954658, 8838319 and 13 more]; PDE10A [PMID 1352257, 1356371, 7601467, 7761400, 7777544, 7954658 and 31 more]; PDE11A [PMID 1352257, 1356371, 7601467, 7761400, 7777544, 7954658 and 31 more]; PDE1B [PMID 1352257, 1356371, 7601467, 7761400, 7777544, 7954658 and 31 more]; PDE1C [PMID 1352257, 7601467, 7761400, 7777544, 7954658, 8786098 and 24 more]; PDE3A [PMID 1352257, 7601467, 7761400, 7777544, 7954658, 8786098 and 24 more]; PDE5A [PMID 1352257, 1356371, 7601467, 7761400, 7777544, 7954658 and 31 more]; PDE6A [PMID 1352257, 1356371, 1720239, 1722240, 2155175, 2161380 and 43 more]; PDE6B [PMID 1352257, 1356371, 1720239, 1722240, 2155175, 2161380 and 43 more]; PDE6C [PMID 1352257, 7601467, 7761400, 7777544, 7954658, 8786098 and 24 more]; PDE6D [PMID 1352257, 7601467, 7761400, 7777544, 7954658, 8786098 and 24 more]; PDE6G [PMID 1352257, 1356371, 1720239, 1722240, 2155175, 2161380 and 43 more]; PDE6H [PMID 1352257, 7601467, 7761400, 7777544, 7954658, 8786098 and 24 more].
GUCY2D controls consumption of GTP(4-) [PMID 1352257, 1356371, 7601467, 7761400, 7777544, 7954658 and 13 more].
GUCY2D controls production of 3',5'-cyclic GMP(1-) [PMID 1352257, 7601467, 7761400, 7777544, 7954658, 8838319 and 8 more].